PTOV1: pathway-derived functional interactions
Reactome functional interaction network. Organism: Homo sapiens.

- PTOV1 is acted on by [expression control] EP300, JUND.